IDH1 (Homo sapiens): relations recorded in PhosphoSitePlus

IDH1 has its phosphorylation controlled by FGFR1 [PMID 24275569, 24927040, 30862724]; FLT3 [PMID 18180459, 21253578, 23882028, 24927040, 25814448, 30862724].